MNXR120698: reaction in the MetaNetX namespace

Reaction: an aryl-carrier protein (MNXM1089678) + quinoxaline-2-carboxyl adenylate (MNXM165099) = a quinoxaline-2-carboxyl-[aryl-carrier protein] (MNXM165100) + H(+) (MNXM1) + AMP (MNXM728294)
Mass and charge balanced.
EC numbers: 2.3.1

The same reaction in each source database:
- MetaCyc RXN-17155: quinoxaline-2-carboxyl adenylate + an aryl-carrier protein => a quinoxaline-2-carboxyl-[aryl-carrier protein] + AMP + H+
